Trehalose Degradation I (low osmolarity)

Organism: Pseudomonas aeruginosa PAO1
Source: PAMDB

Proteins:
Glucokinase (glk, PA3193)

Metabolites:
Adenosine diphosphate; Glucose 6-phosphate; Water; Hydrogen Ion; Adenosine triphosphate